A human signalling or metabolic network element (an asterisk marks a variant)

## Definition
(Superoxide+Hydron) -- SOD1 >> CAT -> (H2O,O2)

## Steps
1) (Superoxide+Hydron) (Superoxide+H+) is converted or moved to (H2O,O2) (H2O, Oxygen) by SOD1, then CAT.

## Metabolites
* Superoxide (C00704)
* H+ (C00080)
* H2O (C00001)
* Oxygen (C00007)

## Genes
* SOD1; superoxide dismutase 1 (GeneID 6647)
* CAT; catalase (GeneID 847)

The network described above: SOD/Cat-mediated ROS neutralization
KEGG network element N01388, Homo sapiens
Type: Reference

## Network maps
* Antioxidant system (cancer) (nt06253)

## References
* Valko M et al. Free radicals, metals and antioxidants in oxidative stress-induced cancer. Chem Biol Interact 160:1-40 (2006) doi:10.1016/j.cbi.2005.12.009
* Pisoschi AM et al. Oxidative stress mitigation by antioxidants - An overview on their chemistry and influences on health status. Eur J Med Chem 209:112891 (2021) doi:10.1016/j.ejmech.2020.112891
* Lee JC et al. Oxidative stress and metal carcinogenesis. Free Radic Biol Med 53:742-57 (2012) doi:10.1016/j.freeradbiomed.2012.06.002
* Hopkins BL and Neumann CA. Redoxins as gatekeepers of the transcriptional oxidative stress response. Redox Biol 21:101104 (2019) doi:10.1016/j.redox.2019.101104
